LIPOATE METABOLISM in Cricetulus griseus
Subsystem of iCHOv1, a genome-scale metabolic model of Cricetulus griseus. It holds 2 reactions.

1. RE2459
   Lipoyllysine + H2O <=> Lipoate + L-Lysine  (cytosol)
   MetaNetX MNXR103682

2. RE1944, EC 6.3.1.20, 2.7.7.63
   ATP + H+ + Lipoate => Lipoyl-AMP(1-) + Diphosphate  (cytosol)
   Rhea 12914, 12915; KEGG R07770; MetaNetX MNXR101081